Tetraspanin CD37 Directly Mediates Transduction of Survival and Apoptotic Signals
Tetraspanin CD37 Directly Mediates Transduction of Survival and Apoptotic Signals. Rosa Lapalombella, et al. Cancer Cell. ;21(5):694-708. PMC3360882, F8

Upon ligation of CD37 two signaling pathways are generated, one acting through phosphorylation of the N-t ITIM-like motif of CD37 by LYN kinase, leading to SHP1 dependent BIM upregulation and cell death. A second pathway acts through tyrosine phosphorylation of the C-t ITAM-like motif of CD37 with activation of GSK3β and promotion of cell survival.

Automatic matches of the figure's words to Homo sapiens gene names (unchecked): CD37, GSK3B, CTNNB1
